A drug

[Properties]
* Formula: C21H34ClN3S2
* Exact mass: 427.1883
* Mol weight: 428.10

[Efficacy]
* Diagnostic

This drug is Tropantiol (INN/USAN).
KEGG drug D09026

[Comment]
* Diagnosis or exclusion of Parkinsonian syndrome with or without dopaminergic deficit

[Cross-references]
* CAS: 189950-11-6
* PubChem: 96025709
* LigandBox: D09026
